Tetrahydroalstonine (cpd08493) in ModelSEED biochemistry

formula C21H25N2O3, charge 1, mass 352.0; SMILES COC(=O)C1=CO[C@@H](C)[C@@H]2C[NH+]3CCc4c([nH]c5ccccc45)[C@@H]3C[C@H]12; InChIKey GRTOGORTSDXSFK-DLLGKBFGSA-O

Synonyms: (19alpha,20alpha)-16-(methoxycarbonyl)-19-methyl-16,17-didehydro-18-oxayohimban-4-ium

KEGG C11682; ChEBI 142526

Formed in:
- NADPH + 2 H+ + Cathenamine <=> NADP + Tetrahydroalstonine (rxn04080)
Consumed in:
- O2 + Tetrahydroalstonine + Sulfur-Acceptors + reduced [NADPH--hemoprotein reductase] <=> 2 H2O + H+ + Alstonine + Donor-H2 + oxidized [NADPH--hemoprotein reductase] (rxn54415)
- O2 + Tetrahydroalstonine + reduced [NADPH--hemoprotein reductase] <=> 2 H2O + H+ + dihydroalstonine + oxidized [NADPH--hemoprotein reductase] (rxn54424)